MNXR132221: D-2-hydroxyacid dehydrogenase (NADP(+))

Reaction: (R)-lactate (MNXM1371362) + NADP(+) (MNXM5) = H(+) (MNXM1) + pyruvate (MNXM23) + NADPH (MNXM738702)
Mass and charge balanced.
Compounds:
- (R)-lactate (MNXM1371362; chebi:16004), C3H5O3, charge -1, SMILES C[C@@H](O)C(=O)[O-]
- NADP(+) (MNXM5; chebi:58349), C21H25N7O17P3, charge -3, SMILES NC(=O)C1=CC=C[N+]([C@@H]2O[C@H](COP(=O)([O-])OP(=O)([O-])OC[C@H]3O[C@@H](N4C=NC5=C4N=CN=C5N)[C@H](OP(=O)([O-])[O-])[C@@H]3O)[C@@H](O)[C@H]2O)=C1
- H(+) (MNXM1; mnx:PROTON), H, charge 1, SMILES [H+]
- pyruvate (MNXM23; chebi:15361), C3H3O3, charge -1, SMILES CC(=O)C(=O)[O-]
- NADPH (MNXM738702; chebi:57783), C21H26N7O17P3, charge -4, SMILES NC(=O)C1=CN([C@@H]2O[C@H](COP(=O)([O-])OP(=O)([O-])OC[C@H]3O[C@@H](N4C=NC5=C4N=CN=C5N)[C@H](OP(=O)([O-])[O-])[C@@H]3O)[C@@H](O)[C@H]2O)C=CC1
EC numbers: 1.1.1; 1.1.1.272 (D-2-hydroxyacid dehydrogenase (NADP(+))); 1.1.1.28 (D-lactate dehydrogenase); 1.1.1.40 (malate dehydrogenase (oxaloacetate-decarboxylating) (NADP(+))); 1.1.1.86 (ketol-acid reductoisomerase (NADP(+)))

The same reaction in each source database:
- Rhea 62968: (R)-lactate + NADP(+) = pyruvate + NADPH + H(+)
- SABIO-RK 13667: Pyruvate + H+ + NADPH = NADP+ + Lactate
- SABIO-RK 9614: Pyruvate + H+ + NADPH = NADP+ + D-Lactate
